AHCTF1: innate immunity interactions
Curated in InnateDB. Organism: Homo sapiens.

EED physically associates with AHCTF1 (physical association). anti bait coimmunoprecipitation, epithelial cell, prostate gland, PMID 24457600